VPS60 (SGD:S000002894)
Organism: Saccharomyces cerevisiae S288C
Type: Gene Ontology causal activity model

Annotated activities:
- VPS60 has no recorded molecular function [GO_REF:0000015]
- VPS60 acts in late endosome to vacuole transport via multivesicular body sorting pathway [PMID 18032584]
Other statements:
- VPS60 (located in cytoplasm) [PMID 11914276]
- VPS60 (located in fungal-type vacuole membrane) [PMID 23708375]